exosome complex component RRP41
KEGG ortholog K11600
Symbol: RRP41, EXOSC4, SKI6

Pathways
RNA degradation (map03018)

Functional classification
KEGG Orthology (KO) > Brite Hierarchies > Protein families: genetic information processing > Messenger RNA biogenesis
Messenger RNA biogenesis > Eukaryotic type > mRNA degradation factors > 3'-5' decay > Core exosome factors
Messenger RNA biogenesis > Prokaryotic type > Archeal mRNA degradation factors > Exosome components > Cofactors

Genes in model organisms
Homo sapiens (human): EXOSC4
Mus musculus (house mouse): Exosc4
Drosophila melanogaster (fruit fly): Ski6
Caenorhabditis elegans (nematode): exos-4.1
Saccharomyces cerevisiae (budding yeast): SKI6
Arabidopsis thaliana (thale cress): RRP41
Rattus norvegicus (rat): Exosc4
Danio rerio (zebrafish): exosc4
Schizosaccharomyces pombe (fission yeast): rrp41
Oryza sativa japonica (Japanese rice): 4346519

Cross-references
COG: COG0689

References
Wang HW et al. Architecture of the yeast Rrp44 exosome complex suggests routes of RNA recruitment for 3' end processing. Proc Natl Acad Sci U S A 104:16844-9 (2007) doi:10.1073/pnas.0705526104
Anderson JR et al. Sequence-specific RNA binding mediated by the RNase PH domain of components of the exosome. RNA 12:1810-6 (2006) doi:10.1261/rna.144606
